Pathway figure: Molecular structures of nature-derived compounds that modulate the Wnt/Beta-catenin signaling
Paper: Nature-derived compounds modulating Wnt/β-catenin pathway: a preventive and therapeutic opportunity in neoplastic diseases. Gianluca Sferrazza, et al. Acta Pharm Sin B. 2020 Oct;10(10):1814-1834. PMC7606110, Figure 2

Caption: Molecular structures of nature-derived compounds that modulate the Wnt/β-catenin signaling.
